1'-carboxy-chondrochloren carboxy-lyase
KEGG reaction R13351

[Equation]
1'-Carboxy-chondrochloren A + FAD <=> Chondrochloren A + CO2 + FADH2

[Compounds]
- CO2 (C00011, CO2)
- FAD (C00016, C27H33N9O15P2)
- FADH2 (C01352, C27H35N9O15P2)
- Chondrochloren A (C22939)
- 1'-Carboxy-chondrochloren A (C22941)

[Enzymes]
- 1'-carboxy-chondrochloren decarboxylase (EC 4.1.1.129)
